Guyton Model: non_muscle_autoregulatory_local_blood_flow_control (CellML model, repository biosimulations/biosimulations-physiome)

Publication: PMID 4334846

This CellML model has been validated. Due to the differences between procedural code (in this case C-code) and declarative languages (CellML), some aspects of the original model were not able to be encapsulated by the CellML model (such as the damping of variables). This may effect the transient behaviour of the model, however the steady-state behaviour would remain the same. The equations in this file and the steady-state output from the model conform to the results from the MODSIM program.
Arthur Guyton (1919-2003) was an American physiologist who became famous for his 1950s experiments in which he studied the physiology of cardiac output and its relationship with the peripheral circulation. The results of these experiments challenged the conventional wisdom that it was the heart itself that controlled cardiac output. Instead Guyton demonstrated that it was the need of the body tissues for oxygen which was the real regulator of cardiac output. The "Guyton Curves" describe the relationship between right atrial pressures and cardiac output, and they form a foundation for understanding the physiology of circulation.
The Guyton model of fluid, electrolyte, and circulatory regulation is an extensive mathematical model of human circulatory physiology, capable of simulating a variety of experimental conditions, and contains a number of linked subsystems relating to circulation and its neuroendocrine control.
This is a CellML translation of the Guyton model of the regulation of the circulatory system. The complete model consists of separate modules each of which characterise a separate physiological subsystems. The Circulation Dynamics is the primary system, to which other modules/blocks are connected. The other modules characterise the dynamics of the kidney, electrolytes and cell water, thirst and drinking, hormone regulation, autonomic regulation, cardiovascular system etc, and these feedback on the central circulation model. The CellML code in these modules is based on the C code from the programme C-MODSIM created by Dr Jean-Pierre Montani.
The circulatory system is divided into three separate parts for blood flow control:(1) the kidneys which are presented in an entirely separate CellML model; (2) non-muscle local blood flow control; and (3) muscle local blood flow control. This particular CellML model describes non-muscle autoregulatory local blood flow control. This portion of the circulation has three separate parallel autoregulatory processes, one of which occurs in a matter of minutes, another over a period of tens of minutes, and a third over a period of weeks. All of these are considered to respond to changes in tissue oxygen level. The first two are rapid metabolic feedback effects, one almost instantaneous and the other occurring over a period of tens of minutes to an hour or so. The third is considered to be structural changes that result over a period of weeks and may be a consequence of the vasodilation or vasoconstriction that occurs during the two short-term metabolic stages.
There are several publications referring to the Guyton model. One of these papers is cited below:
Circulation: Overall Regulation, A.C. Guyton, T.G. Coleman, and H.J. Granger, 1972, Annual Review of Physiology , 34, 13-44. PubMed ID: 4334846

Component non_muscle_autoregulatory_local_blood_flow_control
  values: POT = 35.1148 mmHg
Component NM_autoregulatory_driving_force
  POD = POT - POR
Component NM_ST_sensitivity_control
  POB = POD * POK + 1
Component NM_ST_time_delay_and_damping
  values: AR1T = 1.02127
  d(AR1T)/dtime = (POB * 1 - AR1T) / A1K
  AR1 = {0.5 if AR1T < 0.5; otherwise AR1T}
Component NM_I_sensitivity_control
  POA = PON * POD + 1
Component NM_I_time_delay_and_limit
  values: AR2T = 1.01179
  d(AR2T)/dtime = (POA * 1 - AR2T) / A2K
  AR2 = {0.5 if AR2T < 0.5; otherwise AR2T}
Component NM_LT_sensitivity_control
  POC = POZ * POD + 1
Component NM_LT_time_delay_and_limit
  values: AR3T = 1.1448
  d(AR3T)/dtime = (POC * 1 - AR3T) / A3K
  AR3 = {0.3 if AR3T < 0.3; otherwise AR3T}
Component total_NM_autoregulation
  ARM1 = AR1 * AR2 * AR3
Component global_NM_blood_flow_autoregulation_output
  ARM = (ARM1 - 1) * AUTOSN + 1
Component parameter_values
  values: POR = 35 mmHg, POK = 0.1, A1K = 0.5 minute, PON = 0.1, A2K = 60 minute, A3K = 40000 minute, POZ = 2, AUTOSN = 0.9